Relations of Homo sapiens HHEX in PhosphoSitePlus, through Pathway Commons

HHEX has its phosphorylation controlled by CSNK2A1 [PMID 19324893, 23186163, 25159151].